a 1,2-diacyl-sn-glycerol + H2O = a monoacylglycerol + a fatty acid + H(+)
Rhea reaction RHEA:18761

Participants:
- a 1,2-diacyl-sn-glycerol [1,2-diacyl-sn-glycerol]: CHEBI:17815; formula C5H6O5R2, charge 0; SMILES [1*]C(=O)OC[C@H](CO)OC([2*])=O
- H2O [water]: CHEBI:15377; formula H2O, charge 0; SMILES O
- a monoacylglycerol [monoacylglycerol]: CHEBI:17408; formula C4H7O4R, charge 0; SMILES *OCC(CO*)O*
- a fatty acid [fatty acid anion]: CHEBI:28868; formula CO2R, charge -1; SMILES *C(=O)[O-]
- H(+) [hydron]: CHEBI:15378; formula H, charge 1; SMILES [H+]
Reaction SMILES (left to right): [1*]C(=O)OC[C@H](CO)OC([2*])=O.[H]O[H]>>*OCC(CO*)O*.*C(=O)[O-].[H+]
Status: approved, chemically balanced.
Gene Ontology function: GO:0120516 diacylglycerol lipase activity
Cross-references: MetaCyc RXN-1602; KEGG R05209
Specific form of: a 1,2-diacylglycerol + H2O = a monoacylglycerol + a fatty acid + H(+) (RHEA:44444)
General form of 1 reaction(s):
- a 1,2-diacyl-sn-glycerol + H2O = a 2-acylglycerol + a fatty acid + H(+) (RHEA:33275)

Literature: PMID:23066022
